Pathway figure: Rhynchosia volubilis Promotes Cell Survival via cAMP-PKA/ERK-CREB Pathway
Paper: Rhynchosia volubilis Promotes Cell Survival via cAMP-PKA/ERK-CREB Pathway. Sang-Hyun Ahn, et al. Pharmaceuticals (Basel). 2022 Jan;15(1):73. PMC8778899, F8
Automatic matches of the figure's words to Homo sapiens gene names (unchecked): FZD4, NMUR1, LPAR3, LGR6, MRGPRX3, MRGPRX4, GPR151, OXER1, GPRC6A, MRGPRX1, VN1R17P, GPR166P, GRM1, GRM2, GRM3, GRM4, GRM5, GRM6, GRM7, GRM8, CASR, GABBR1, GABBR2, GPR156, GPR158, GPR179, GPRC5A, GPRC5B, GPRC5C, GPRC5D, ATP8A2, CREB1, CREB3, CREB5, CREB3L1, CREB3L2, CREB3L3, CREB3L4, CREM, ATF1, ATF2, PRKAR1A, PRKAR1B, PRKAR2A, PRKAR2B, PRKACA, PRKACB, PRKACG, MAPK3, MAPK1

Caption: A proposed model of the EERV-induced cell survival pathway. EERV could activate the cAMP-PKA/ERK-CREB signaling axis. This figure was created using BioRender (Available online: http://biorender.com (accessed on 4 February 2021)).
